Organism: Francisella tularensis subsp. holarctica (strain FTNF002-00 / FTA)

Member: Glucose-6-phosphate isomerase, gene pgi (FTA_1561), UniProt A7NDI3, EC 5.3.1.9
  alpha-D-glucose 6-phosphate = beta-D-fructose 6-phosphate [RHEA:11816]
  Location: Cytoplasm
  Function: Catalyzes the reversible isomerization of glucose-6-phosphate to fructose-6-phosphate.
  Evidence for the pathway: by sequence model
Member: Triosephosphate isomerase, gene tpiA (FTA_1886), UniProt A7NEF8, EC 5.3.1.1
  D-glyceraldehyde 3-phosphate = dihydroxyacetone phosphate [RHEA:18585]
  Location: Cytoplasm
  Function: Involved in the gluconeogenesis. Catalyzes stereospecifically the conversion of dihydroxyacetone phosphate (DHAP) to D-glyceraldehyde-3-phosphate (G3P).
  Evidence for the pathway: by sequence model

Pathway: gluconeogenesis (carbohydrate biosynthesis) in Francisella tularensis subsp. holarctica (strain FTNF002-00 / FTA).
